enterobactin biosynthetic gene cluster from Escherichia coli str. K-12 substr. MG1655 (MIBiG BGC0002476)

Organism: Escherichia coli str. K-12 substr. MG1655 (NCBI taxon 511145)
Biosynthetic class: NRPS, Type I
Locus: U00096.3, positions 619384-629713. Evidence linking the locus to the compound: Heterologous expression; Enzymatic assays
Annotation: completeness unknown, quality questionable.

Compounds
- enterobactin: SMILES C1C(C(=O)OCC(C(=O)OCC(C(=O)O1)NC(=O)C2=C(C(=CC=C2)O)O)NC(=O)C3=C(C(=CC=C3)O)O)NC(=O)C4=C(C(=CC=C4)O)O; database ids npatlas:NPA018623

Genes, in cluster order
- fepC (b0588, AAC73689.1; 271 aa, - strand): ferric enterobactin ABC transporter ATP binding subunit. predicted role: transport; EC 7.2.2.17
- fepG (b0589, AAC73690.1; 330 aa, - strand): ferric enterobactin ABC transporter membrane subunit FepG. predicted role: transport; EC 7.2.2.17
- fepD (b0590, AAC73691.1; 334 aa, - strand): ferric enterobactin ABC transporter membrane subunit FebD. predicted role: transport; EC 7.2.2.17
- entS (b0591, AAC73692.1; 416 aa, + strand): enterobactin exporter EntS. predicted role: transport
- fepB (b0592, AAC73693.1; 318 aa, - strand): ferric enterobactin ABC transporter periplasmic binding protein. predicted role: transport; EC 7.2.2.17
- entC (b0593, AAC73694.1; 391 aa, + strand): isochorismate synthase EntC. predicted role: biosynthetic, additional; domains EntC; EC 5.4.4.2
- entE (b0594, AAC73695.1; 536 aa, + strand): 2,3-dihydroxybenzoate-AMP ligase. predicted role: biosynthetic, additional; domain order AMP-binding; EC 6.3.2.14
- entB (b0595, AAC73696.1; 285 aa, + strand): enterobactin synthase component B. predicted role: biosynthetic, additional; domain order PP-binding; EC 3.3.2.1, 6.3.2.14
- entA (b0596, AAC73697.1; 248 aa, + strand): 2,3-dihydro-2,3-dihydroxybenzoate dehydrogenase. predicted role: biosynthetic, additional; domain order PKS_KR; EC 1.3.1.28
- entH (b0597, AAC73698.1; 137 aa, + strand): proofreading thioesterase in enterobactin biosynthesis. predicted role: biosynthetic, additional

References: PMID 12655062, doi:10.1073/pnas.0630018100